NADH dehydrogenase [ubiquinone] iron-sulfur protein 8, mitochondrial (gene NDUFS8, UniProt O00217, HMDBP00152, locus 11q13); also called CI-23kD, Complex I-23kD, NADH-ubiquinone oxidoreductase 23 kDa subunit, TYKY subunit

Organism: Homo sapiens
EC: 7.1.1.2
Location: Mitochondrion (Probable)
General function: Involved in electron carrier activity
Specific function: Core subunit of the mitochondrial membrane respiratory chain NADH dehydrogenase (Complex I) that is believed to belong to the minimal assembly required for catalysis. Complex I functions in the transfer of electrons from NADH to the respiratory chain. The immediate electron acceptor for the enzyme is believed to be ubiquinone (By similarity). May donate electrons to ubiquinone.
Domains: Fer4 (PF00037), Fer4_7 (PF12838)

Reactions
NADH+acceptor = NAD+reduced acceptor (experimental data)

Pathways
Alzheimer disease (map05010); Huntington disease (map05016); Oxidative phosphorylation (map00190); Parkinson disease (map05012)

Associated metabolites
NAD; NADH; Sulfide; Fe2+; FAD; QH2; Ubiquinone-1; Ubiquinone-2; Ubiquinol 8; Coenzyme Q10; QH(2)

Gene Ontology
Biological process: mitochondrial respiratory chain complex I assembly; small molecule metabolic process; response to oxidative stress; mitochondrial electron transport, NADH to ubiquinone
Cellular component: mitochondrial respiratory chain complex I
Component: membrane; cell part
Function: 4 iron, 4 sulfur cluster binding; binding; catalytic activity; oxidoreductase activity; oxidoreductase activity, acting on nadh or nadph; electron carrier activity; metal cluster binding; iron-sulfur cluster binding
Molecular function: electron carrier activity; NADH dehydrogenase (ubiquinone) activity; metal ion binding; 4 iron, 4 sulfur cluster binding
Process: metabolic process; oxidation reduction

References
PMID 14702039, PMID 15489334, PMID 12611891, PMID 9116042, PMID 9666055, PMID 9837812